MNXR168232: 2-methylbutanoate polyketide synthase

Reaction: holo-[2-methylbutanoate polyketide synthase] (MNXM1090006) + 2 malonyl-CoA (MNXM1106093) + S-adenosyl-L-methionine (MNXM1363767) + 2 NADPH (MNXM738702) = (S)-2-methylbutanoyl-[2-methylbutanoate polyketide synthase] (MNXM1090007) + S-adenosyl-L-homocysteine (MNXM1102167) + 2 CO2 (MNXM13) + 2 NADP(+) (MNXM5) + 2 CoA (MNXM727276) + H2O (WATER)
Not balanced or not checked.
EC numbers: 2.3.1.244 (2-methylbutanoate polyketide synthase)

The same reaction in each source database:
- Rhea 42852: holo-[2-methylbutanoate polyketide synthase] + 2 malonyl-CoA + S-adenosyl-L-methionine + 2 NADPH + 3 H(+) = (S)-2-methylbutanoyl-[2-methylbutanoate polyketide synthase] + S-adenosyl-L-homocysteine + 2 CO2 + 2 NADP(+) + 2 CoA + H2O
